Organism: Streptococcus pyogenes serotype M3 (strain SSI-1)

Member: Bifunctional protein GlmU, gene glmU (SPs1545), UniProt P0DB63, EC 2.7.7.23, 2.3.1.157
  alpha-D-glucosamine 1-phosphate + acetyl-CoA = N-acetyl-alpha-D-glucosamine 1-phosphate + CoA + H(+) [RHEA:13725]
  N-acetyl-alpha-D-glucosamine 1-phosphate + UTP + H(+) = UDP-N-acetyl-alpha-D-glucosamine + diphosphate [RHEA:13509]
  Cofactors: Mg(2+)
  Location: Cytoplasm
  Function: Catalyzes the last two sequential reactions in the de novo biosynthetic pathway for UDP-N-acetylglucosamine (UDP-GlcNAc). The C-terminal domain catalyzes the transfer of acetyl group from acetyl coenzyme A to glucosamine-1-phosphate (GlcN-1-P) to produce N-acetylglucosamine-1-phosphate (GlcNAc-1-P), which is converted into UDP-GlcNAc by the transfer of uridine 5-monophosphate (from uridine 5-triphosphate), a reaction catalyzed by the N-terminal domain.
  Evidence for the pathway: by sequence model

Pathway: LPS lipid A biosynthesis (bacterial outer membrane biogenesis) in Streptococcus pyogenes serotype M3 (strain SSI-1).
